Multifaceted Metabolic Regulation of TILs Infiltration in TNBC
Tumor-infiltrating lymphocytes in triple-negative breast cancer: molecular mechanisms, spatial regulation, and therapeutic implications. Yuefeng Li, et al. Breast Cancer Res. 2026 Apr 26;28(NA). PMC13267720, F3

Multifaceted Metabolic Regulation of TILs Infiltration in TNBC. This schematic illustrates how tumor cells and tumor endothelial cells in the TNBC microenvironment regulate TIL recruitment and effector function through metabolic pathways. Blue arrows indicate promotion, red T-shaped arrows indicate inhibition, and black T-shaped arrows indicate inhibition by therapeutic interventions. Key molecular components are labeled directly in the figure; this legend focuses on the functional relationships and regulatory logic

Text mining of the figure suggests these Homo sapiens genes: EGF, EGFR, HK2, JUN, NAT10, FASN, SLC7A5
